RHEA:15269: L-xylo-hex-3-ulonolactone = L-ascorbate + H(+)

Left side:
- L-xylo-hex-3-ulonolactone: CHEBI:28745; formula C6H8O6, charge 0; SMILES O=C1O[C@H]([C@@H](O)CO)C(=O)[C@@H]1O
Right side:
- L-ascorbate: CHEBI:38290; formula C6H7O6, charge -1; SMILES O=C1O[C@H]([C@@H](O)CO)C([O-])=C1O
- H(+) [hydron]: CHEBI:15378; formula H, charge 1; SMILES [H+]
Reaction SMILES (left to right): [H][C@]1([C@@H](O)CO)OC(=O)[C@@H](O)C1=O>>[H][C@]1([C@@H](O)CO)OC(=O)C(O)=C1[O-].[H+]
Status: approved, chemically balanced.
Cross-references: MetaCyc RXN-8784; KEGG R00647
Comment: This reaction can occur spontaneously. RHEA:15269 part of RHEA:32363.

Literature: PMID:7138847, PMID:14962674, PMID:20622436, PMID:8175804
